MNXR130650: legumain

Reaction: Benzyloxycarbonyl-Ala-Ala-Asn + coumarin 120 = Benzyloxycarbonyl-Ala-Ala-Asn-4-methylcoumarin-7-ylamide + H2O
Not balanced or not checked.
Compounds:
- Benzyloxycarbonyl-Ala-Ala-Asn (MNXM167168; sabiorkM:26752)
- coumarin 120 (MNXM16857; chebi:51771), C10H9NO2, charge 0, SMILES CC1=CC(=O)OC2=CC(N)=CC=C12
- Benzyloxycarbonyl-Ala-Ala-Asn-4-methylcoumarin-7-ylamide (MNXM167169; sabiorkM:26753)
- H2O (WATER; mnx:WATER), H2O, charge 0, SMILES [H]O[H]
EC numbers: 3.4.22.34 (legumain)

The same reaction in each source database:
- SABIO-RK 11617: H2O + Benzyloxycarbonyl-Ala-Ala-Asn-4-methylcoumarin-7-ylamide = NH2Mec + Benzyloxycarbonyl-Ala-Ala-Asn
